Organism: Enterococcaceae
Source: RegPrecise 3
Regulator type: Transcription factor
Regulation mode: repressor
Genomes: Enterococcus faecalis V583 (15 genes); Enterococcus faecium DO (8 genes)
Most common sites: AATGAAAGTCGTTTTCATT, ATTGAGAACGATTCTCATT, AATGAGAATCATTCTCAAT, CGTGATAATCATTATCATT, GTTGATAACGATTCTCATT, AGTGAGAACGATTCTCAAT

Regulated gene orthologs, most conserved first:
- cadA (Heavy metal-(Cd/Co/Hg/Pb/Zn)-translocating P-type ATPase:Heavy metal translocating P-type ATPase): 2 of 2 genomes (EF2623, EfaeDRAFT_1458)
- feoA (Ferrous iron transport protein A): 2 of 2 genomes (EF0475, EfaeDRAFT_1407)
- feoB (Ferrous iron transport protein B): 2 of 2 genomes (EF0476, EfaeDRAFT_1408)
- yclN (Iron compound ABC uptake transporter permease protein): 2 of 2 genomes (EF3085, EfaeDRAFT_1290)
- yclO (Iron compound ABC uptake transporter permease protein): 2 of 2 genomes (EF3084, EfaeDRAFT_1291)
- yclP (Iron compound ABC uptake transporter ATP-binding protein): 2 of 2 genomes (EF3083, EfaeDRAFT_1292)
- yclQ (Iron compound ABC uptake transporter substrate-binding protein): 2 of 2 genomes (EF3082, EfaeDRAFT_1293)
- sitB (Manganese ABC transporter, ATP-binding protein SitB): 1 of 2 genomes (EF0575)
- sitD (Manganese ABC transporter, inner membrane permease protein SitD): 1 of 2 genomes (EF0576)
- sitA (Manganese ABC transporter, periplasmic-binding protein SitA): 1 of 2 genomes (EF0577)
- mntR (Manganese homeostasis transcriptional regulator MntR, DtxR family): 1 of 2 genomes (EF0578)
- fhuC (Ferrichrome transport ATP-binding protein FhuC (TC 3.A.1.14.3)): 1 of 2 genomes (EF0191)
- fhuB (Ferrichrome transport system permease protein FhuB (TC 3.A.1.14.3)): 1 of 2 genomes (EF0192)
- fhuG (Ferrichrome transport system permease protein FhuG): 1 of 2 genomes (EF0193)
- fhuD (Ferrichrome-binding periplasmic protein precursor (TC 3.A.1.14.3)): 1 of 2 genomes (EF0188)
- cadA2 (Heavy metal-(Cd/Co/Hg/Pb/Zn)-translocating P-type ATPase:Heavy metal translocating P-type ATPase): 1 of 2 genomes (EfaeDRAFT_0644)

Regulog: Fur - Enterococcaceae
Biological process: Iron homeostasis
Effector: Iron ion, (Fe2+)
Regulator family: FUR
